RHEA:58576: precondylocarpine acetate reductase

Enzyme classification: EC 1.3.1.128, precondylocarpine acetate reductase
Equation: dihydroprecondylocarpine acetate + NADP(+) = precondylocarpine acetate + NADPH + H(+)
Left side:
- dihydroprecondylocarpine acetate: CHEBI:142770; formula C23H29N2O4, charge 1; SMILES CCC1C=[N+]2CCc3c([nH]c4ccccc34)[C@@](COC(C)=O)(C(=O)OC)[C@H]1CC2
- NADP(+) [NADP(3−)]: CHEBI:58349; formula C21H25N7O17P3, charge -3; SMILES NC(=O)c1ccc[n+]([C@@H]2O[C@H](COP(=O)([O-])OP(=O)([O-])OC[C@H]3O[C@@H](n4cnc5c(N)ncnc54)[C@H](OP(=O)([O-])[O-])[C@@H]3O)[C@@H](O)[C@H]2O)c1
Right side:
- precondylocarpine acetate: CHEBI:142769; formula C23H27N2O4, charge 1; SMILES C/C=C1/C=[N+]2CCc3c([nH]c4ccccc34)[C@@](COC(C)=O)(C(=O)OC)[C@H]1CC2
- NADPH [NADPH(4−)]: CHEBI:57783; formula C21H26N7O17P3, charge -4; SMILES NC(=O)C1=CN([C@@H]2O[C@H](COP(=O)([O-])OP(=O)([O-])OC[C@H]3O[C@@H](n4cnc5c(N)ncnc54)[C@H](OP(=O)([O-])[O-])[C@@H]3O)[C@@H](O)[C@H]2O)C=CC1
- H(+) [hydron]: CHEBI:15378; formula H, charge 1; SMILES [H+]
Reaction SMILES (left to right): [H][C@]12CC[N+](=CC1CC)CC/C1=C(\NC3=C1C=CC=C3)[C@@]2(COC(C)=O)C(=O)OC.NC(=O)C1=CC=C[N+]([C@@H]2O[C@H](COP(=O)([O-])OP(=O)([O-])OC[C@H]3O[C@@H](N4C=NC5=C4N=CN=C5N)[C@H](OP(=O)([O-])[O-])[C@@H]3O)[C@@H](O)[C@H]2O)=C1>>[H][C@]12CC[N+](=C/C1=C/C)CC/C1=C(\NC3=C1C=CC=C3)[C@@]2(COC(C)=O)C(=O)OC.NC(=O)C1=CN([C@@H]2O[C@H](COP(=O)([O-])OP(=O)([O-])OC[C@H]3O[C@@H](N4C=NC5=C4N=CN=C5N)[C@H](OP(=O)([O-])[O-])[C@@H]3O)[C@@H](O)[C@H]2O)C=CC1.[H+]
Status: approved, chemically balanced.
Cross-references: MetaCyc RXN-19978; KEGG R13345

Enzymes curated in Swiss-Prot (3 proteins, 2 organisms):
- Catharanthus roseus (Madagascar periwinkle) (Vinca rosea): DPAS, Dehydroprecondylocarpine acetate synthase (A0A1B1FHP3; physiological direction right-to-left; experimental; PMID:29724909, PMID:36198083)
- Tabernanthe iboga (Iboga): DPAS2, Dihydroprecondylocarpine acetate synthase 2 (A0A5B8X8Z0; physiological direction right-to-left; experimental; PMID:31364847); DPAS1, Dihydroprecondylocarpine acetate synthase 1 (A0A5B8XAH0; physiological direction right-to-left; experimental; PMID:31364847, PMID:36198083)

Literature: PMID:29724909, PMID:30256480, PMID:29511102
